Possible Homo sapiens genes, matched automatically to the figure's text: NLRP3, IL1B, GSDMD

Caption: Overview of pyroptosis. Pyroptotic priming signals are usually triggered by endogenous cytokines and activate the NF-κB signaling pathway to induce the transcription of inactive NLRP3 and pro-IL-1β. Activation signals are triggered by the stimulation of DAMPs or PAMPs, stimulating NLRP3 oligomerization to recruit ASC and pro-caspase-1 and then form the NLRP3 inflammasome. Activated caspase-1 cleaves GSDMD to release the N-terminal domain and form the plasma membrane pore, leading to pyroptosis. Activated caspase-1 promotes the maturation and secretion of IL-1β. In addition, LPS binds to pro-caspase-4/5/11 to activate it, inducing pyroptosis via cleavage of GSDMD and formation of pores. Activated caspase-4/5/11 can also induce K+ efflux and activate the NLRP3 inflammasome. Abbreviations: ASC, apoptosis speck-like protein; DAMPs, damage-associated molecular patterns; GSDMD, gasdermin D; IKKα/β, IkB kinase α/β; IL-1β, interleukin-1β; LPS, lipopolysaccharide; PAMPs, pathogen-associated molecular patterns; TAK1, beta-activated kinase 1; TLR, toll-like receptor.
Paper: Targeting Novel Regulated Cell Death: Pyroptosis, Necroptosis, and Ferroptosis in Diabetic Retinopathy. Sheng Gao, et al. Front Cell Dev Biol. 2022;10:932886. PMC9260392, F1
Pathway figure: Targeting Novel Regulated Cell Death: Pyroptosis, Necroptosis, and Ferroptosis in Diabetic Retinopathy
